MIP
Organism: Homo sapiens
Protein name: Lens fiber major intrinsic protein

Ligands in cell-cell communication lists:
- CALM1 (Calmodulin-1): listed by CellTalkDB, LIANA consensus, LRdb, OmniPath ligrecextra, iTALK; PMID 29972182, 2487274, 1790714